Pathway figure: Metabolic model of Ca. Phosphoribacter baldrii and Ca. P. hodrii
Paper: The novel genus, ‘Candidatus Phosphoribacter’, previously identified as Tetrasphaera, is the dominant polyphosphate accumulating lineage in EBPR wastewater treatment plants worldwide. C. M. Singleton, et al. ISME J. 2022 Jun;16(6):1605-1616. PMC9123174, F4
Candidate Homo sapiens genes, from OCR of the figure and alias matching: ABCB6, NAGA, PSMA1, PSMA2, PSMA3, PSMA4, PSMA5, PSMA6, PSMA7, PSMA8, PSMB1, PSMB10, PSMB2, PSMB3, PSMB4, PSMB5, PSMB6, PSMB7, PSMB8, PSMB9, PSMC1, PSMC2, PSMC3, PSMC4, PSMC5, PSMC6, PSMD1, PSMD10, PSMD11, PSMD12, PSMD13, PSMD14, PSMD2, PSMD3, PSMD4, PSMD5, PSMD6, PSMD7, PSMD8, PSMD9, PSME1, PSME2, PSME3, PSMF1, SEM1, USP5, PTS, PLA2G15, ACSS2, ACCS, F11, PTCRA, WDTC1, DNAH8, ATP8A2, GJB2, KLKB1, MAEA, SERPINA2, SERPINA1, LITAF

Caption: Colours indicate the presence of genes in either both (orange) or only one (yellow = Ca. P. baldrii, pink = Ca. P. hodrii) species. For specific genes of pathways see Supplementary Data Files , and . Abbreviations: EMP pathway, Embden–Meyerhof–Parnas pathway (glycolysis); TCA cycle, tricarboxylic acid cycle; electron transport chain (I, complex I NADH dehydrogenase; II, complex II succinate dehydrogenase; III, complex III cytochrome bc1; IV, cytochrome c oxidase; IV, cytochrome bd oxidase); nitrate reductase respiratory (NarGHI), nitrite reductase (NirK), TAT and SEC dedicated protein secretion, inorganic phosphate transporter family (Pit), inorganic phosphate ABC transporter (PstABCS), phosphate transport system accessory protein (PhoU), two-component system for phosphate regulation (PhoRB), polyphosphate (Poly-P), polyphosphate kinase (PPK), acetate kinase (AckA), phosphotransacetylase (Pta), acetyl-CoA synthetase (Acs), N-acetylglucosamine-6-phosphate deacetylase (NagA), glucosamine-6-phosphate deaminase (NagB), ethanolamine utilisation protein (EutA), ethanolamine ammonia-lyase (EutBC), acetaldehyde dehydrogenase (EutE). Question marks indicate unknown uses or transporters.
